Organism: Pseudomonas aeruginosa PAO1
Source: PAMDB

Metabolites:
Sulfate; Water

Pathway: Steroid hormone biosynthesis (pae00140)